Activation, AhR leads to Facial cartilage structures are reduced in size and morphologically distorted
Key event relationship 2689, AOP-Wiki
Upstream event: Activation, AhR
Downstream event: Facial cartilage structures are reduced in size and morphologically distorted

Taxa (evidence): zebrafish (high), mouse (high), American mink (high), human (moderate), chicken (high), Japanese quail (high)
Life stages: Embryo (high), Development (high)
Sex: Unspecific (high)

Part of:
- Aryl hydrocarbon receptor activation leading to early life stage mortality via sox9 repression induced impeded craniofacial development (AOP 455)

Description:
- This KER provides some highlights for the relationship between Ahr signaling activation and craniofacial formation disruptions, including those directly associated with cartilage structure malformation.
- Several Ahr activating chemicals have been associated with the disruption of jaw formation in animals such as fish and mink (Hornung et al. 1999; Render et al. 2000), providing evidence for the KER.

Weight of evidence:
KER 2689 concordance table: https://aopwiki.org/system/dragonfly/production/2022/10/20/14h2wanxmd_Concordance_Table_AHR_to_craniofacial_clean.pdf

Biological plausibility:
- Primary biological plausibility evidence comes from studies using techniques such as in situ hybridization and immunohistochemistry to identify Ahr and Ahr-related gene and protein expression in lower jaw structures of a variety of animals. For example, Ahr mRNA and protein are present in mouse craniofacial tissue (Abbott et al. 1994a; Abbott et al. 1998), Ahr and Arnt protein are expressed in human embryonic palatal cells (Abbott et al. 1994b), and Ahr2 and cyp1a are expressed in the craniofacial region (including the Meckel’s cartilage) of zebrafish (Mattingly et al. 2001; Teraoka et al. 2002).

Empirical evidence:
Empirical evidence and essentiality of KEup for KEdown to occur
Some examples for empirical evidence from exposures to known Ahr activators:
- TCDD exposure to developing mice causes cleft plate and negative effects on cell proliferation in the jaw region (Tao et al. 2020).
- Beta-naphthoflavone (BNF) exposure to mink decreased squamous epithelial proliferation and caused lesions in mink jaws (Matz et al. 2019).
-
In zebrafish, PCB-126 exposure caused impaired lower jaw growth, and TCDD exposure decreased craniofacial cartilage size, chondrocyte size and number, and tended to decrease chondrocyte proliferation, while also causing the Meckel’s and palatoquadrate cartilages to be malformed (Burns et al. 2015; Grimes et al. 2008; Liu et al. 2016; Xiong et al. 2008).
-
Chick embryos exposed to mono-ortho-chlorinated chlorobiphenyls at high concentrations led to mortality of the embryos, with the surviving embryos displaying shortened beaks (as well as microphthalmia, degenerative hepatic lesions and edema) (Brunstrom 1990).
-
Japanese Quail and Common Pheasant embryos exposed to TCDD, 2,3,4,7,8-pentachlorodibenzofuran (PeCDF), and 2,3,7,8-tetrachlorodibenzofuran (TCDF), and White Leghorn Chicken embryos exposed to TCDD and PeCDF all displayed bill deformities including incomplete or lack of upper/lower beak or crossbill (Cohen-Barnhouse et al., 2011). Japanese Quail in particular had % deformities that increased in a concentration-depedent manner (0.42 - 23 g/egg) for each chemical.
Some examples for essentiality evidence:
- Ahr2 morpholino knockdown in zebrafish exposed to 0.4 ng/mL TCDD provided partial protection from TCDD-induced jaw length shortening (Prasch et al. 2003).
- Ahr-null mice were protected from TCDD-induced cleft palate (Mimura et al. 1997).

References:
Abbott BD, Perdew GH, Buckalew AR, Birnbaum LS. 1994a. Interactive regulation of ah and glucocorticoid receptors in the synergistic induction of cleft palate by 2,3,7,8-tetrachlorodibenzo-p-dioxin and hydrocortisone. Toxicol Appl Pharmacol. 128(1):138-150.
Abbott BD, Probst MR, Perdew GH. 1994b. Immunohistochemical double-staining for ah receptor and arnt in human embryonic palatal shelves. Teratology. 50(5):361-366.
Abbott BD, Probst MR, Perdew GH, Buckalew AR. 1998. Ah receptor, arnt, glucocorticoid receptor, egf receptor, egf, tgf alpha, tgf beta 1, tgf beta 2, and tgf beta 3 expression in human embryonic palate, and effects of 2,3,7,8-tetrachlorodibenzo-p-dioxin (tcdd). Teratology. 58(2):30-43.
Burns FR, Peterson RE, Heideman W. 2015. Dioxin disrupts cranial cartilage and dermal bone development in zebrafish larvae. Aquat Toxicol. 164:52-60.
Brunström B. 1990. Mono-ortho-chlorinated chlorobiphenyls: Toxicity and induction of 7-ethoxyresorufino-deethylase (erod) activity in chick embryos. Archives of Toxicology. 64(3):188-192.
Cohen‐Barnhouse AM, Zwiernik MJ, Link JE, Fitzgerald SD, Kennedy SW, Giesy JP, Wiseman S, Jones PD, Newsted JL, Kay D. 2011. Developmental and posthatch effects of in ovo exposure to 2, 3, 7, 8‐tcdd, 2, 3, 4, 7, 8‐pecdf, and 2, 3, 7, 8‐tcdf in japanese quail (coturnix japonica), common pheasant (phasianus colchicus), and white leghorn chicken (gallus gallus domesticus) embryos. Environmental Toxicology and Chemistry. 30(7):1659-1668.
Grimes AC, Erwin KN, Stadt HA, Hunter GL, Gefroh HA, Tsai HJ, Kirby ML. 2008. Pcb126 exposure disrupts zebrafish ventricular and branchial but not early neural crest development. Toxicol Sci. 106(1):193-205.
Hornung MW, Spitsbergen JM, Peterson RE. 1999. 2,3,7,8-tetrachlorodibenzo-p-dioxin alters cardiovascular and craniofacial development and function in sac fry of rainbow trout (oncorhynchus mykiss). Toxicol Sci. 47(1):40-51.
Liu H, Nie FH, Lin HY, Ma Y, Ju XH, Chen JJ, Gooneratne R. 2016. Developmental toxicity, erod, and cyp1a mrna expression in zebrafish embryos exposed to dioxin-like pcb126. Environmental toxicology. 31(2):201-210.
Mattingly CJ, McLachlan JA, Toscano WA, Jr. 2001. Green fluorescent protein (gfp) as a marker of aryl hydrocarbon receptor (ahr) function in developing zebrafish (danio rerio). Environ Health Perspect. 109(8):845-849.
Matz DK, Chuck J, Hosmer RJ, Piper HC, Link JE, Fitzgerald SD, Steibel JP, Bursian SJ. 2019. Induction of maxillary and mandibular squamous epithelial cell proliferation in mink (neovison vison) by β-naphthoflavone. Environ Toxicol Chem. 38(2):460-463.
Mimura J, Yamashita K, Nakamura K, Morita M, Takagi TN, Nakao K, Ema M, Sogawa K, Yasuda M, Katsuki M et al. 1997. Loss of teratogenic response to 2,3,7,8-tetrachlorodibenzo-p-dioxin (tcdd) in mice lacking the ah (dioxin) receptor. Genes Cells. 2(10):645-654.
Prasch AL, Teraoka H, Carney SA, Dong W, Hiraga T, Stegeman JJ, Heideman W, Peterson RE. 2003. Aryl hydrocarbon receptor 2 mediates 2,3,7,8-tetrachlorodibenzo-p-dioxin developmental toxicity in zebrafish. Toxicol Sci. 76(1):138-150.
Render JA, Aulerich RJ, Bursian SJ, Nachreiner RF. 2000. Proliferation of maxillary and mandibular periodontal squamous cells in mink fed 3,3',4,4',5-pentachlorobiphenyl (pcb 126). J Vet Diagn Invest. 12(5):477-479.
Tao Y, Liu X, Cui L, Liu X, Chen Y, He Z, Ji M, Gao Z, Li N, Wan Z et al. 2020. Oct4 plays a role in 2, 3, 7, 8 - tetrachlorobenzo-p-dioxin (tcdd) inducing cleft palate and inhibiting mesenchymal proliferation. Toxicology. 438:152444.
Teraoka H, Dong W, Ogawa S, Tsukiyama S, Okuhara Y, Niiyama M, Ueno N, Peterson RE, Hiraga T. 2002. 2,3,7,8-tetrachlorodibenzo-p-dioxin toxicity in the zebrafish embryo: Altered regional blood flow and impaired lower jaw development. Toxicol Sci. 65(2):192-199.
Xiong KM, Peterson RE, Heideman W. 2008. Aryl hydrocarbon receptor-mediated down-regulation of sox9b causes jaw malformation in zebrafish embryos. Mol Pharmacol. 74(6):1544-1553.